Oxaliplatin (part 1 of 2)
Homo sapiens, Comparative Toxicogenomics Database, MeSH D000077150

Oxaliplatin results in decreased expression of mRNA:
- ADA, ALDOC, ASNS, AURKA, BNIP3, CA9, CXCL12, ETFA, FHL1, GRK7, HDGF, HEY1, IGFBP3, KCNK15, NCBP1, NEK2, P4HA1, P4HA2, PAK2, PCK2, PFKFB4, PFKP, PKD1, PKIG, POLR2E, RAP1B, RGS4, S100P, SDHB, SENP1, SH2B3, SLC2A3, SLC7A5, SRP72, STC1, STK17A, TGIF1, TSPO, ZEB1 (PMID 17762391)
- ATXN7, COL12A1, COL13A1, F3, INSIG1, ITGB8, MAP3K20, MNS1, SERPINH1, SLC38A1 (PMID 16510598)
- ATP7B, MT2A (PMID 16773204)
- AHR (PMID 36536508)
- BCL2 (PMID 23792648)
- BIRC5 (PMID 20708607)
- CDC25C (PMID 39903385)
- DUT (PMID 19015155)
- TYMS (PMID 15057142)

Oxaliplatin results in increased expression of mRNA:
- AAMP, ARHGDIA, CDC37, CDC42BPB, CNOT3, CSTF3, DAG1, DDB1, DVL3, FGFR2, MARCKS, NR2F1, NUMA1, PAICS, PIK3R2, PPM1G, PSAP, RPA1, SDC1, SPTBN1 (PMID 17762391)
- ADAM19, ANKRD22, BDH2, CALB2, CD24, EPN3, GASK1B, MAN1A1, MAP2, PDF, PXDN, RNF43, S100A14, S100A4, SOX4, TNIK, ZBTB18 (PMID 16510598)
- ATP7A, CCS, ERCC1, ERCC2, GSTP1, SRPK1 (PMID 16773204)
- ANXA2, FXYD3, HSPE1, SAT1, TMSB10 (PMID 15152939)
- BTG2, OSM (PMID 36536508)
- BAX (PMID 23792648)
- CDKN1A (PMID 19694485)
- CHEK1 (PMID 39903385)
- CXCL8 (PMID 39725263)
- VEGFA (PMID 18790786)

Oxaliplatin results in increased expression of protein:
- CCNA2, CCNB1, CCNE1, CDK1, CDK2, CDKN1B (PMID 15204521)
- BIRC5, CCND1, HES1, NCSTN, PSEN1 (PMID 19147571)
- FLT1, NRP1, PGF, VEGFA, VEGFC (PMID 18790786)
- BAX, CDKN1A (PMID 16227409)
- JUN (PMID 19728331)
- PDF (PMID 16510598)
- PMAIP1 (PMID 20802529)
- TP53 (PMID 19015155)
- TP53BP1 (PMID 21285347)

Oxaliplatin results in decreased expression of protein:
- BCL2, BCL2L1, CDK1 (PMID 16024531)
- CAT, TXN (PMID 36812960)
- BIRC5 (PMID 16004971)
- CCNB1 (PMID 19735649)
- CDC25C (PMID 39903385)
- CFLAR (PMID 16373718)
- DUT (PMID 19015155)
- GADD45A (PMID 16227409)
- MCL1 (PMID 20626587)
- MYC (PMID 15204521)
- TYMS (PMID 15057142)

Oxaliplatin results in increased phosphorylation of protein:
- AKT1, MTOR (PMID 19147571)
- CHEK2 (PMID 21750216)
- EGFR (PMID 16243822)
- RB1 (PMID 15204521)

Oxaliplatin results in increased expression of protein modified form:
- CDK1, H2AX, TP53 (PMID 19735649)
- NOTCH1 (PMID 19147571)

Oxaliplatin results in decreased activity of protein:
- BRCA1 (PMID 20878461)
- CAT (PMID 21574897)
- DUT (PMID 19015155)

Oxaliplatin results in increased activity of protein:
- CASP3 (PMID 20708607)
- HES1 (PMID 19147571)
- TNFSF10 (PMID 16373718)

Oxaliplatin results in decreased expression of:
- CD274, PDCD1LG2 (PMID 21765211)

Oxaliplatin affects the localization of protein modified form:
- H2AX, TP53 (PMID 19735649)

Oxaliplatin affects the expression of mRNA:
- BCL2L12 (PMID 23792648)

Oxaliplatin results in increased secretion of protein:
- CXCL8 (PMID 39725263)

Oxaliplatin results in increased cleavage of protein:
- PARP1 (PMID 16243822)

Oxaliplatin results in decreased phosphorylation of protein:
- RB1 (PMID 15204521)

Interactions in context:
- ABCC2 protein results in decreased import of Oxaliplatin (PMID 34252480)
- ABCC5 protein affects the susceptibility to Oxaliplatin (PMID 24924344)
- ABCC5 protein results in decreased susceptibility to Oxaliplatin (PMID 15897250)
- AKR1C1 protein affects the susceptibility to Oxaliplatin (PMID 23933386)
- alpha-methylcinnamic acid inhibits the reaction [AKR1C1 protein affects the susceptibility to Oxaliplatin] (PMID 23933386)
- Flufenamic Acid inhibits the reaction [AKR1C1 protein affects the susceptibility to Oxaliplatin] (PMID 23933386)
- Phenolphthalein inhibits the reaction [AKR1C1 protein affects the susceptibility to Oxaliplatin] (PMID 23933386)
- AKR1C3 protein affects the susceptibility to Oxaliplatin (PMID 23933386)
- alpha-methylcinnamic acid inhibits the reaction [AKR1C3 protein affects the susceptibility to Oxaliplatin] (PMID 23933386)
- Flufenamic Acid inhibits the reaction [AKR1C3 protein affects the susceptibility to Oxaliplatin] (PMID 23933386)
- Phenolphthalein inhibits the reaction [AKR1C3 protein affects the susceptibility to Oxaliplatin] (PMID 23933386)
- AKT1 protein affects the susceptibility to Oxaliplatin (PMID 19147571)
- Oxaliplatin results in increased phosphorylation of and results in increased activity of AKT1 protein (PMID 18790786)
- ARL6IP5 protein affects the susceptibility to [Fluorouracil co-treated with Leucovorin co-treated with Oxaliplatin] (PMID 22452940)
- ATOX1 protein affects the susceptibility to Oxaliplatin (PMID 16773204)
- ATP7A protein affects the susceptibility to Oxaliplatin (PMID 16773204, 17609664)
- ATP7A protein results in decreased susceptibility to Oxaliplatin (PMID 25801007)
- [MIR495 mRNA results in decreased expression of ATP7A protein] which results in increased susceptibility to Oxaliplatin (PMID 24038379)
- ATP7B protein affects the susceptibility to Oxaliplatin (PMID 16773204)
- 4-(4-fluorophenyl)-2-(4-hydroxyphenyl)-5-(4-pyridyl)imidazole inhibits the reaction [Oxaliplatin results in decreased expression of BIRC5 protein] (PMID 20708607)
- benzyloxycarbonylleucyl-leucyl-leucine aldehyde results in decreased susceptibility to [Oxaliplatin results in decreased expression of BIRC5 protein] (PMID 20708607)
- BIRC5 protein results in decreased susceptibility to Oxaliplatin (PMID 20708607)
- [Oxaliplatin co-treated with Etodolac] results in decreased expression of BIRC5 protein (PMID 16004971)
- CALB2 protein results in increased susceptibility to Oxaliplatin (PMID 16510598)
- 4-(4-fluorophenyl)-2-(4-hydroxyphenyl)-5-(4-pyridyl)imidazole inhibits the reaction [Oxaliplatin results in increased activity of CASP3 protein] (PMID 20708607)
- benzyloxycarbonyl-isoleucyl-glutamyl-threonyl-aspartic acid fluoromethyl ketone inhibits the reaction [[Oxaliplatin co-treated with Ursodeoxycholic Acid] results in increased activity of CASP3 protein] (PMID 19728331)
- [Oxaliplatin co-treated with Ursodeoxycholic Acid] results in increased activity of CASP3 protein (PMID 19728331)
- pifithrin inhibits the reaction [[Oxaliplatin co-treated with Ursodeoxycholic Acid] results in increased activity of CASP3 protein] (PMID 19728331)
- [pifithrin results in decreased activity of TP53 protein] results in decreased susceptibility to [Oxaliplatin results in increased activity of CASP3 protein] (PMID 20708607)
- [S100A11 mutant form results in increased susceptibility to Oxaliplatin] which results in increased activity of CASP3 protein (PMID 25940438)
- TP53 mutant form inhibits the reaction [[Oxaliplatin co-treated with Ursodeoxycholic Acid] results in increased activity of CASP3 protein] (PMID 19728331)
- [Oxaliplatin co-treated with Ursodeoxycholic Acid] results in increased cleavage of and results in increased activity of CASP8 protein (PMID 19728331)
- pifithrin inhibits the reaction [[Oxaliplatin co-treated with Ursodeoxycholic Acid] results in increased activity of CASP8 protein] (PMID 19728331)
- TP53 mutant form inhibits the reaction [[Oxaliplatin co-treated with Ursodeoxycholic Acid] results in increased activity of CASP8 protein] (PMID 19728331)
- Curcumin inhibits the reaction [Oxaliplatin results in decreased activity of CAT protein] (PMID 21574897)
- CCS protein affects the susceptibility to Oxaliplatin (PMID 16773204)
- CDA protein affects the susceptibility to [Gemcitabine co-treated with Oxaliplatin] (PMID 18728667)
- Arsenic Trioxide promotes the reaction [Oxaliplatin results in decreased expression of CDC25C mRNA] (PMID 39903385)
- Arsenic Trioxide promotes the reaction [Oxaliplatin results in decreased expression of CDC25C protein] (PMID 39903385)
- CDH1 protein affects the susceptibility to Oxaliplatin (PMID 34075792)
- Caffeine inhibits the reaction [Oxaliplatin results in increased expression of CDKN1A protein] (PMID 19735649)
- TP53 protein promotes the reaction [Oxaliplatin results in increased expression of CDKN1A protein] (PMID 16227409)
- CFLAR protein affects the susceptibility to Oxaliplatin (PMID 16373718)
- CFLAR protein alternative form inhibits the reaction [Oxaliplatin results in increased activity of TNFSF10 protein] (PMID 16373718)
- [Arsenic Trioxide co-treated with Oxaliplatin] results in decreased expression of CHEK1 protein (PMID 39903385)
- Arsenic Trioxide inhibits the reaction [Oxaliplatin results in increased expression of CHEK1 mRNA] (PMID 39903385)
- COX17 protein affects the susceptibility to Oxaliplatin (PMID 16773204)
- deoxynivalenol promotes the reaction [Oxaliplatin results in increased secretion of CXCL8 protein] (PMID 39725263)
- Oxaliplatin promotes the reaction [deoxynivalenol results in increased expression of CXCL8 mRNA] (PMID 39725263)
- CXCR1 gene SNP affects the susceptibility to [Oxaliplatin co-treated with Fluorouracil] (PMID 16098254)
- [TYMP protein co-treated with DPYD protein] affects the susceptibility to Oxaliplatin (PMID 18728667)
- Oxaliplatin inhibits the reaction [SP1 protein binds to DUT promoter] (PMID 19015155)
- Oxaliplatin promotes the reaction [TP53 protein binds to DUT promoter] (PMID 19015155)
- TP53 protein affects the reaction [Oxaliplatin results in decreased activity of DUT protein] (PMID 19015155)
- TP53 protein affects the reaction [Oxaliplatin results in decreased expression of DUT mRNA] (PMID 19015155)
- TP53 protein affects the reaction [Oxaliplatin results in decreased expression of DUT protein] (PMID 19015155)
- EGFR gene polymorphism affects the susceptibility to [Oxaliplatin co-treated with Fluorouracil] (PMID 16098254)
- [Gefitinib co-treated with Oxaliplatin] results in decreased phosphorylation of EGFR protein (PMID 13680161)
- ERCC1 gene polymorphism affects the susceptibility to [Fluorouracil co-treated with Oxaliplatin] (PMID 15213713, 18448328)
- ERCC1 gene polymorphism affects the susceptibility to Oxaliplatin (PMID 20979931)
- ERCC1 gene SNP affects the susceptibility to [Fluorouracil co-treated with Leucovorin co-treated with Oxaliplatin] (PMID 17401013)
- ERCC1 protein affects the susceptibility to Oxaliplatin (PMID 15041737, 15655543, 16773204)
- ERCC2 gene polymorphism affects the susceptibility to [Fluorouracil co-treated with Oxaliplatin] (PMID 15213713)
- ERCC2 gene SNP affects the susceptibility to [Fluorouracil co-treated with Leucovorin co-treated with Oxaliplatin] (PMID 17401013)
- ERCC2 protein affects the susceptibility to Oxaliplatin (PMID 15655543, 16773204)
- ERCC4 protein affects the susceptibility to Oxaliplatin (PMID 16773204)
- ERCC6 protein affects the susceptibility to Oxaliplatin (PMID 16773204)
- GSTP1 gene polymorphism affects the susceptibility to [Fluorouracil co-treated with Oxaliplatin] (PMID 15213713)
- GSTP1 gene polymorphism affects the susceptibility to Oxaliplatin (PMID 20979931)
- GSTP1 gene SNP affects the susceptibility to Oxaliplatin (PMID 17401013)
- GSTP1 protein affects the susceptibility to Oxaliplatin (PMID 16773204)
- GSTP1 protein results in decreased activity of Oxaliplatin (PMID 15655543)
- GSTP1 protein results in decreased susceptibility to Oxaliplatin (PMID 15655543)
- MSH3 protein promotes the reaction [Oxaliplatin results in increased phosphorylation of and affects the localization of H2AX protein] (PMID 21285347)
- Oxaliplatin promotes the reaction [PARP-1 inhibitor DHC-1 results in increased expression of H2AX protein] (PMID 33271260)
- Oxaliplatin results in increased phosphorylation of and affects the localization of H2AX protein (PMID 21285347)
- Oxaliplatin results in increased phosphorylation of and results in increased ubiquitination of H2AX protein (PMID 21750216)
- [pifithrin results in decreased phosphorylation of TP53 protein] inhibits the reaction [Oxaliplatin results in increased expression of H2AX protein modified form] (PMID 19735649)
- Oxaliplatin inhibits the reaction [alternariol results in increased expression of IL10 mRNA] (PMID 39725263)
- Oxaliplatin results in increased phosphorylation of and results in increased activity of MAPK1 protein (PMID 18790786)
- Oxaliplatin results in increased phosphorylation of and results in increased activity of MAPK3 protein (PMID 18790786)
- Melatonin inhibits the reaction [Oxaliplatin results in decreased expression of MCL1 protein] (PMID 20626587)
- MSH3 protein promotes the reaction [Oxaliplatin results in increased expression of TP53BP1 protein] (PMID 21285347)
- MSH3 protein results in decreased susceptibility to Oxaliplatin (PMID 21285347)
- MT1A protein affects the susceptibility to Oxaliplatin (PMID 24924344)
- MT2A protein affects the susceptibility to Oxaliplatin (PMID 16773204)
- MYBL2 protein results in decreased susceptibility to Oxaliplatin (PMID 36812959)
- NCSTN protein affects the susceptibility to Oxaliplatin (PMID 19147571)
- NFE2L2 protein affects the susceptibility to Oxaliplatin (PMID 23933386)
- NFIB protein results in decreased susceptibility to Oxaliplatin (PMID 21087353)
- NOTCH1 protein affects the susceptibility to Oxaliplatin (PMID 19147571)
- Sulfonamides inhibits the reaction [Oxaliplatin results in increased expression of NOTCH1 protein modified form] (PMID 19147571)
- NQO1 protein affects the susceptibility to Oxaliplatin (PMID 24924344)
- Gefitinib affects the reaction [Oxaliplatin results in increased cleavage of PARP1 protein] (PMID 16243822)
- [Oxaliplatin co-treated with Ursodeoxycholic Acid] results in increased cleavage of PARP1 protein (PMID 19728331)
- [S100A11 mutant form results in increased susceptibility to Oxaliplatin] which results in increased cleavage of PARP1 protein (PMID 25940438)
- PDF protein results in decreased susceptibility to Oxaliplatin (PMID 16510598)
- Oxaliplatin binds to and results in decreased activity of PGR protein (PMID 25752796)
- Oxaliplatin promotes the reaction [deoxynivalenol results in increased expression of PTGS2 mRNA] (PMID 39725263)
- alternariol inhibits the reaction [Oxaliplatin results in increased activity of RELA protein] (PMID 39725263)
- alternariol inhibits the reaction [Oxaliplatin results in increased phosphorylation of RELA protein] (PMID 39725263)
- deoxynivalenol promotes the reaction [Oxaliplatin results in increased activity of RELA protein] (PMID 39725263)
- deoxynivalenol promotes the reaction [Oxaliplatin results in increased phosphorylation of RELA protein] (PMID 39725263)
- Oxaliplatin results in increased expression of and results in increased phosphorylation of and results in increased activity of RELA protein (PMID 39725263)
- arachidonyltrifluoromethane inhibits the reaction [S100A11 mutant form results in increased susceptibility to Oxaliplatin] (PMID 25940438)
- S100A11 mutant form results in increased susceptibility to Oxaliplatin (PMID 25940438)
- S100P protein results in increased susceptibility to Oxaliplatin (PMID 18636193)
- [Oxaliplatin co-treated with N(1),N(11)-diethylnorspermine] results in increased expression of SAT1 mRNA (PMID 17237273)
- [Oxaliplatin co-treated with N(1),N(11)-diethylnorspermine] results in increased expression of SAT1 protein (PMID 16510598, 17237273)
- Dasatinib inhibits the reaction [SLC22A2 protein results in increased uptake of Oxaliplatin] (PMID 38589558)
- SLC22A2 protein results in increased import of Oxaliplatin (PMID 34252480)
- SLC22A2 protein results in increased susceptibility to Oxaliplatin (PMID 34252480)
- SLC22A2 protein results in increased uptake of Oxaliplatin (PMID 38589558)
- tetrahydropalmatine inhibits the reaction [SLC22A2 protein results in increased import of Oxaliplatin] (PMID 34252480)
- SLC22A4 protein results in increased import of Oxaliplatin (PMID 34252480)
- SLC22A4 protein results in increased susceptibility to Oxaliplatin (PMID 34252480)
- tetrahydropalmatine inhibits the reaction [SLC22A4 protein results in increased import of Oxaliplatin] (PMID 34252480)
- SLC22A5 protein results in increased import of Oxaliplatin (PMID 34252480)
- SLC22A5 protein results in increased susceptibility to Oxaliplatin (PMID 34252480)
- tetrahydropalmatine inhibits the reaction [SLC22A5 protein results in increased import of Oxaliplatin] (PMID 34252480)
- [Penicillamine results in increased expression of SLC31A1 mRNA] which results in decreased susceptibility to Oxaliplatin (PMID 22914438)
- SLC31A1 protein affects the susceptibility to Oxaliplatin (PMID 16773204)
- SLC31A1 protein results in increased susceptibility to Oxaliplatin (PMID 15634647)
- SLC31A1 protein results in increased uptake of Oxaliplatin (PMID 15634647)
- [tetrathiomolybdate results in increased expression of SLC31A1 mRNA] which results in decreased susceptibility to Oxaliplatin (PMID 22914438)
- [Trientine results in increased expression of SLC31A1 mRNA] which results in decreased susceptibility to Oxaliplatin (PMID 22914438)
- SLC47A1 protein polymorphism results in decreased uptake of Oxaliplatin (PMID 19172157)
- SLC47A1 protein polymorphism results in increased uptake of Oxaliplatin (PMID 19172157)
- SLC47A1 protein results in increased uptake of Oxaliplatin (PMID 19172157, 38589558)
- [Oxaliplatin co-treated with Fluorouracil] results in increased expression of and results in increased activity of SMOX protein (PMID 17987291)
- [Oxaliplatin co-treated with Fluorouracil] results in increased expression of SMOX mRNA (PMID 17987291)
- Oxaliplatin results in increased phosphorylation of and results in increased activity of SRC protein (PMID 18790786)
- SRPK1 protein affects the susceptibility to Oxaliplatin (PMID 16773204)
- STAT6 results in increased susceptibility to Oxaliplatin (PMID 21765211)
- Oxaliplatin promotes the reaction [deoxynivalenol results in increased expression of TNF mRNA] (PMID 39725263)
- TOP1 protein affects the susceptibility to Oxaliplatin (PMID 18509181)
- Acetylcysteine inhibits the reaction [Oxaliplatin results in increased expression of TP53 protein] (PMID 19728331)
- Caffeine inhibits the reaction [Oxaliplatin results in increased expression of TP53 protein modified form] (PMID 19735649)
- Oxaliplatin results in increased phosphorylation of and results in increased activity of TP53 protein (PMID 19728331)
- [pifithrin results in decreased activity of TP53 protein] which results in decreased susceptibility to Oxaliplatin (PMID 20708607)
- pifithrin results in decreased susceptibility to [Oxaliplatin results in increased expression of TP53 protein] (PMID 20708607)
- pifithrin results in decreased susceptibility to [Oxaliplatin results in increased expression of TP53 protein modified form] (PMID 20708607)
- TP53 protein affects the susceptibility to Oxaliplatin (PMID 15041737)
- TP53 protein results in increased susceptibility to Oxaliplatin (PMID 16227409)
- TYMP protein affects the susceptibility to Oxaliplatin (PMID 18728667)
- TYMS 3' UTR polymorphism affects the susceptibility to [Fluorouracil co-treated with Oxaliplatin] (PMID 15213713)
- [TYMS enhancer polymorphism co-treated with VEGFA gene SNP] affects the susceptibility to [Capecitabine co-treated with Oxaliplatin] (PMID 21048041)
- TYMS gene polymorphism affects the susceptibility to [Fluorouracil co-treated with Oxaliplatin] (PMID 18448328)
- TYMS promoter polymorphism results in increased susceptibility to [Fluorouracil co-treated with Leucovorin co-treated with Oxaliplatin co-treated with Docetaxel] (PMID 19074750)
- UBE2T protein affects the susceptibility to Oxaliplatin (PMID 39667421)
- AG 1879 inhibits the reaction [Oxaliplatin results in increased expression of VEGFA protein] (PMID 18790786)
- Dactinomycin inhibits the reaction [Oxaliplatin results in increased expression of VEGFA mRNA] (PMID 18790786)
- U 0126 inhibits the reaction [Oxaliplatin results in increased expression of VEGFA protein] (PMID 18790786)
- Wortmannin inhibits the reaction [Oxaliplatin results in increased expression of VEGFA protein] (PMID 18790786)
- XRCC1 protein affects the susceptibility to [Fluorouracil co-treated with Leucovorin co-treated with Oxaliplatin] (PMID 22452940)
